5-O-methylthujaplicatin (cpd35654) in ModelSEED biochemistry

formula C21H24O7, charge 0, mass 388.416; SMILES COc1cc(C[C@H]2COC(=O)[C@@H]2Cc2cc(OC)c(O)c(OC)c2)ccc1O; InChIKey XMLWGUKRPGLJGA-LSDHHAIUSA-N

MetaCyc CPD-17593

Formed in:
- S-Adenosyl-L-methionine + (-)-thujaplicatin <=> S-Adenosyl-homocysteine + H+ + 5-O-methylthujaplicatin (rxn47161, EC 2.1.1.M19)
Consumed in:
- S-Adenosyl-L-methionine + 5-O-methylthujaplicatin <=> S-Adenosyl-homocysteine + H+ + O4,O5--dimethylthujaplicatin (rxn43865)